Curated chemical-gene interactions, Comparative Toxicogenomics Database
Organism: Homo sapiens

Interactions in context:
- the compound inhibits the reaction [coniferaldehyde results in increased expression of MUC5AC mRNA] (PMID 31944254)
- the compound inhibits the reaction [[Smoke results in increased abundance of Particulate Matter] which results in increased expression of MUC5AC mRNA] (PMID 31944254)

Effects on cell and tissue processes:
- the compound results in increased canonical Wnt signaling pathway involved in positive regulation of epithelial to mesenchymal transition, in Cell Line, Tumor, Breast (PMID 35639300)
- PCBP1 protein promotes the reaction [the compound results in increased negative regulation of cell population proliferation], in Cell Line, Tumor, Breast (PMID 35639300)
- the compound results in increased negative regulation of cell population proliferation, in Cell Line, Tumor, Breast (PMID 35639300)
- PCBP1 protein promotes the reaction [the compound results in increased positive regulation of apoptotic process], in Cell Line, Tumor, Breast (PMID 35639300)
- the compound results in increased positive regulation of apoptotic process, in Cell Line, Tumor, Breast (PMID 35639300)

Compound: TWS 119 (MeSH C547688)
